hsa-miR-216a-3p
Organism: Homo sapiens
Identifier: MIMAT0022844

Regulation collected from pathway and interaction resources:
AR (Androgen receptor) induces transcription of hsa-miR-216a-3p [TransmiR; PMID 22392644]
TGFB1 (Transforming growth factor beta-1 proprotein) induces transcription of hsa-miR-216a-3p [TransmiR; PMID 19543271]